Impaired autophagic and mitochondrial functions are partially restored by ERT in Gaucher and Fabry diseases
Impaired autophagic and mitochondrial functions are partially restored by ERT in Gaucher and Fabry diseases. Margarita M. Ivanova, et al. PLoS One. 2019;14(1):e0210617. PMC6329517, F6

(A) mTOR signalling pathway in normal cells. Nutrient availability and intracellular concentration of ATP are important for activation/inactivation of mTOR. Active form of mTOR is localized on lysosome, inhibits TFEB, autophagosome-lysosome fusion, regulates mitochondrial metabolism and activates UPR pathway. During nutrient-depletion, pH in lysosomes decreased and mTOR translocates to cytoplasm in inactive phase. TFEB migrates to the nucleus and activates expression of lysosomal genes. Transcription factor 4E-BP activates mitochondrial genes. Rapamycin inhibits mTOR activity (without releasing it from the lysosomal surface) and activates autophagosome-lysosome fusion. (B). mTOR signaling pathway in GD cells. Chronic elevation of lysosomal pH in GD prevents mTOR translocation to lysosomal surface and activation of the mTOR pathway. Moreover, lysosomal acidification obstructs autophagosome-lysosome fusion. Inhibition of mitochondrial metabolism leads to an imbalance in energy metabolism. Also, we postulate that TFEB migrates to the nucleus and activates the transcription of lysosomal genes and nuclear encoded mitochondrial genes. (C) mTOR signaling pathway in FD. In FD, α-Gal A deficiency leads to accumulation of Gb3 in lysosomes, partial inhibition of mTOR activity and deregulation of autophagosome-lysosome function and intracellular ATP balance.

Text mining of the figure suggests these Homo sapiens genes: MTOR, TFEB, TFAM, LAMP1
Text mining of the figure suggests these Mus musculus genes: Mtor, Tfeb, Tfam, Lamp1
